PDK1 (Homo sapiens): relations recorded in Comparative Toxicogenomics Database
Gene-to-gene relations here were derived automatically, often by joining two papers through a shared chemical. They need not mean that one gene acts on the other.

PDK1 changes the state of AKT1 [PMID 20361045, 28634229]; RPS6 [PMID 20361045].
PDK1 controls expression of MT1A [PMID 28632756].
PDK1 has its expression controlled by AHR [PMID 31251971]; HIF1A [PMID 30448556]; IL15 [PMID 27129235]; INS [PMID 28628672]; NOG [PMID 27188386]; PKM [PMID 31251971, 31724279]; ST6GAL1 [PMID 29475939].
PDK1 is affected by (-)-demecolcine [PMID 23649840]; (-)-epigallocatechin 3-gallate [PMID 22079256]; 1,10-phenanthroline [PMID 19502547]; 1,4-benzoquinone [PMID 30448556]; 17beta-estradiol [PMID 20823114, 31614463]; 2,2',4,4',5,5'-hexachlorobiphenyl [PMID 30821169]; 2,3',4,4',5-Pentachlorobiphenyl [PMID 30821169, 31251971]; 2,3,7,8-tetrachlorodibenzodioxine [PMID 27312872]; 2-(2-amino-3-methoxyphenyl)chromen-4-one [PMID 31724279]; 3,3',4,4',5-pentachlorobiphenyl [PMID 30821169]; 3-isobutyl-1-methyl-7H-xanthine [PMID 28628672]; 4,4'-sulfonyldiphenol [PMID 34186270]; 5-azacytidine [PMID 20823114]; 5-methyl-4-oxido-2-pyrazin-4-iumcarboxylic acid [PMID 25352640]; Bisphenol B [PMID 34186270]; CGP 52608 [PMID 28238834]; DDT [PMID 31724279]; Fusaric acid [PMID 31654802]; Galactose [PMID 31654802]; Glucose [PMID 31654802]; LY294002 [PMID 20361045]; Manganese [PMID 17175027]; N-acetyl-L-cysteine [PMID 17171638, 30821169, 31251971, 31724279]; S-butyl-DL-homocysteine (S,R)-sulfoximine [PMID 17171638]; Tungsten carbide [PMID 20105288].
PDK1 is affected by Vincristine [PMID 23649840]; Yessotoxin [PMID 30679557]; Zinc deficiency [PMID 18356318]; acrylamide [PMID 32763439]; aflatoxin B1 [PMID 19770486, 21641981]; all-trans-retinoic acid [PMID 21934132]; aristolochic acid A [PMID 33212167]; avobenzone [PMID 31016361]; benzo[a]pyrene [PMID 20106945, 21632981, 22610609, 27901495]; benzo[a]pyrene diol epoxide I [PMID 20382639]; bilirubin IXalpha [PMID 20196124]; bisphenol A [PMID 21786754, 28628672, 30903817, 37567409]; bisphenol F [PMID 34186270]; bucladesine [PMID 20823114]; butanal [PMID 26079696]; cadmium atom [PMID 34416349, 35301059]; cadmium dichloride [PMID 33129824]; carbamazepine [PMID 25979313]; cisplatin [PMID 24280081, 25596134]; clodronic acid [PMID 25596134]; cobalt atom [PMID 20105288, 32827984]; cobalt dichloride [PMID 19502547, 20105288, 21558026, 22202117, 24386269]; cobalt(2+) sulfate [PMID 19502547]; curcumin [PMID 17171638]; cyclosporin A [PMID 21632981, 25562108].
PDK1 is affected by deguelin [PMID 19139008]; desferrioxamine B [PMID 21558026]; dexamethasone [PMID 28628672]; dioxygen [PMID 17175027, 17671207, 19502547, 19695866, 20042640, 20880076 and 5 more]; dorsomorphin [PMID 27188386]; doxorubicin [PMID 26873546, 28940058, 29803840]; ethyl methanesulfonate [PMID 23649840]; etoposide [PMID 29397400]; formaldehyde [PMID 23649840]; glutathione [PMID 17171638]; ifosfamide [PMID 25596134]; indometacin [PMID 28628672]; isoliquiritigenin [PMID 25094029]; ivermectin [PMID 32959892]; lead(0) [PMID 19921347]; manganese(II) chloride [PMID 17175027]; medroxyprogesterone acetate [PMID 20823114]; mercury dibromide [PMID 26272509, 27188386]; methyl methanesulfonate [PMID 23649840]; methylmercury chloride [PMID 23179753, 27188386]; nickel dichloride [PMID 21455298, 22110744]; niclosamide [PMID 36318118]; ochratoxin A [PMID 25002221, 30876885]; p-chloromercuribenzoic acid [PMID 26272509, 27188386]; paracetamol [PMID 25704631].
PDK1 is affected by phenylmercury acetate [PMID 26272509, 27188386]; potassium chromate [PMID 22079256]; quercetin [PMID 21632981]; quinolin-8-ol [PMID 21632981]; rotenone [PMID 17671207]; silicon dioxide [PMID 25895662]; sodium arsenite [PMID 27287256]; sunitinib [PMID 31533062]; thimerosal [PMID 27188386]; torkinib [PMID 30679557]; trichostatin A [PMID 15901671, 24935251, 26272509, 27188386]; triclosan [PMID 30510588]; ubiquinone-0 [PMID 36847822]; urethane [PMID 28818685]; usnic acid [PMID 25078063]; valproic acid [PMID 15901671, 23179753, 24383497, 24489787, 26272509, 27188386 and 1 more]; vorinostat [PMID 26305601, 27188386]; zinc dichloride [PMID 22202117].
PDK1 is in a complex with AKT1; RORA.